Reaction: NAD+ + H2O + 2,5-Dioxopentanoate <-> NADH + H+ + 2-Oxoglutarate (SABIO-RK)

Acinetobacter baylyi: 2,5-dioxovalerate dehydrogenase (EC 1.2.1.26), ACIAD0131 (Q6FFQ0). Source: New insights into the alternative D-glucarate degradation pathway (PMID 18364348).
  NAD+ + H2O + 2,5-Dioxopentanoate => H+ + NADH + 2-Oxoglutarate; rate law Hill Cooperativity; recombinant; pH 7.5, 22 °C; Hill coefficient(2,5-Dioxopentanoate) 1.9 ± 0.2, concentration(NAD+) 0.004 M, S_half(2,5-Dioxopentanoate) 4.2e-05 ± 3e-06 M, Vmax 87.7 ± 3.3 s^-1
  2,5-Dioxopentanoate + H2O + NAD+ => H+ + 2-Oxoglutarate + NADH; rate law Michaelis-Menten; recombinant; pH 7.5, 22 °C; concentration(2,5-Dioxopentanoate) 0.0003 M, kcat/Km(2,5-Dioxopentanoate) 6.5e+04 M^-1 s^-1, Km(2,5-Dioxopentanoate) 0.00087 ± 6e-05 M, kcat 57 ± 1 s^-1
Azospirillum brasilense: 2,5-dioxovalerate dehydrogenase (EC 1.2.1.26), LhpG (Q08IB7). Source: alpha-ketoglutaric semialdehyde dehydrogenase isozymes involved in metabolic pathways of D-glucarate, D-galactarate, and hydroxy-L-proline. Molecular and metabolic convergent evolution (PMID 17202142).
  NAD+ + 2,5-Dioxopentanoate + H2O => H+ + 2-Oxoglutarate + NADH; rate law Michaelis-Menten; recombinant; pH 7.2, 25 °C; Vmax 0.0005117 ± 8.334e-06 katal g^-1, concentration(2,5-Dioxopentanoate) 5e-06 to 2e-05 M, kcat 21.3 ± 1.8 s^-1, Km(2,5-Dioxopentanoate) 6.5e-06 ± 1e-07 M, kcat/Km(2,5-Dioxopentanoate) 3.37e+06 ± 4.37e+05 M^-1 s^-1, concentration(NAD+) 0.0015 M
  NAD+ + 2,5-Dioxopentanoate + H2O => H+ + 2-Oxoglutarate + NADH; rate law Michaelis-Menten; recombinant; pH 7.2, 25 °C; Km(NAD+) 0.001136 ± 0.000334 M, concentration(2,5-Dioxopentanoate) 0.001 M, kcat/Km(NAD+) 4.72e+04 ± 4300 M^-1 s^-1, concentration(NAD+) 8e-06 to 0.001 M, kcat 52.3 ± 12 s^-1
Azospirillum brasilense: 2,5-dioxovalerate dehydrogenase (EC 1.2.1.26), Q08IC0. Source: alpha-ketoglutaric semialdehyde dehydrogenase isozymes involved in metabolic pathways of D-glucarate, D-galactarate, and hydroxy-L-proline. Molecular and metabolic convergent evolution (PMID 17202142).
  H2O + NAD+ + 2,5-Dioxopentanoate => NADH + H+ + 2-Oxoglutarate; rate law Michaelis-Menten; recombinant; pH 7.2, 25 °C; concentration(2,5-Dioxopentanoate) 5e-06 to 2e-05 M, kcat 53.9 ± 6.1 s^-1, concentration(NAD+) 0.0015 M, Vmax 0.00062 ± 4.5e-05 katal g^-1, Km(2,5-Dioxopentanoate) 2.46e-05 ± 4e-06 M, kcat/Km(2,5-Dioxopentanoate) 2.23e+06 ± 1.76e+05 M^-1 s^-1
  H2O + NAD+ + 2,5-Dioxopentanoate => NADH + H+ + 2-Oxoglutarate; rate law Michaelis-Menten; recombinant; pH 7.2, 25 °C; Km(NAD+) 0.0001169 ± 1.7e-05 M, kcat/Km(NAD+) 3.07e+05 ± 2.1e+04 M^-1 s^-1, concentration(2,5-Dioxopentanoate) 0.001 M, kcat 35.5 ± 3.2 s^-1, concentration(NAD+) 8e-06 to 0.001 M
Azospirillum brasilense: 2,5-dioxovalerate dehydrogenase (EC 1.2.1.26), araE (Q1JUP4). Source: alpha-ketoglutaric semialdehyde dehydrogenase isozymes involved in metabolic pathways of D-glucarate, D-galactarate, and hydroxy-L-proline. Molecular and metabolic convergent evolution (PMID 17202142).
  H2O + 2,5-Dioxopentanoate + NAD+ => NADH + H+ + 2-Oxoglutarate; rate law Michaelis-Menten; recombinant; pH 7.2, 25 °C; kcat 16.7 ± 2.2 s^-1, Km(NAD+) 0.0002599 ± 4.9e-05 M, concentration(2,5-Dioxopentanoate) 0.001 M, concentration(NAD+) 8e-06 to 0.001 M, kcat/Km(NAD+) 6.51e+04 ± 4000 M^-1 s^-1
Bacillus subtilis: aldehyde dehydrogenase (NAD+) (EC 1.2.1.3), gucD (P42236). Source: alpha-ketoglutaric semialdehyde dehydrogenase isozymes involved in metabolic pathways of D-glucarate, D-galactarate, and hydroxy-L-proline. Molecular and metabolic convergent evolution (PMID 17202142).
  H2O + NAD+ + 2,5-Dioxopentanoate => 2-Oxoglutarate + NADH + H+; rate law Michaelis-Menten; recombinant; pH 7.2, 25 °C; concentration(NAD+) 0.0015 M, Vmax 1.9e-05 ± 3.333e-07 katal g^-1, kcat/Km(2,5-Dioxopentanoate) 2.65e+05 ± 1e+04 M^-1 s^-1, kcat 2.75 ± 0.15 s^-1, Km(2,5-Dioxopentanoate) 1.04e-05 ± 9e-07 M, concentration(2,5-Dioxopentanoate) 5e-06 to 2e-05 M
  H2O + NAD+ + 2,5-Dioxopentanoate => 2-Oxoglutarate + H+ + NADH; rate law Michaelis-Menten; recombinant; pH 7.2, 25 °C; concentration(2,5-Dioxopentanoate) 0.001 M, kcat/Km(NAD+) 1440 ± 10 M^-1 s^-1, concentration(NAD+) 8e-06 to 0.001 M, kcat 0.74 ± 0.06 s^-1, Km(NAD+) 0.0005569 ± 4.37e-05 M